Calycanthidine
KEGG compound C09097

## Properties
* Formula: C23H28N4
* Exact mass: 360.2314
* Mol weight: 360.49

## Classification
* Phytochemical compounds > Alkaloids > Alkaloids derived from tryptophan and anthranilic acid > Indole alkaloids

## Cross-references
* CAS: 5516-85-8
* PubChem: 11289
* KNApSAcK: C00001700
* NIKKAJI: J16.101B
